Reaction: diphosphate (MNXM11) + Glutamyl-AMP (MNXM167821) = ATP (MNXM3) + glutamate (MNXM741172)
Not balanced or not checked.

The same reaction in each source database:
- SABIO-RK: ATP + Glutamate = Diphosphate + Glutamyl-AMP

Names: amino acid--[acyl-carrier-protein] ligase
EC numbers: 6.2.1.n2 (amino acid--[acyl-carrier-protein] ligase)
Source identifiers: SABIO-RK 13191
MetaNetX MNXR131827
